thuricin biosynthetic gene cluster from Bacillus thuringiensis (MIBiG BGC0000626)

Organism: Bacillus thuringiensis (NCBI taxon 1428)
Biosynthetic class: ribosomal, RiPP
Locus: KJ504104.1
Annotation: completeness unknown, quality questionable.

Compounds
thuricin

Genes, in cluster order
thuA (AHX39582.1; 55 aa, + strand): thuricin precursor. predicted role: biosynthetic, additional; domains L_biotic_A
thuM (AHX39583.1; 942 aa, + strand): thuricin modification protein. predicted role: biosynthetic; domains DUF4135, LANC_like
thuT (AHX39584.1; 700 aa, + strand): ABC transporter protein. predicted role: transport; domains Peptidase_C39
thuF (AHX39585.1; 301 aa, + strand): ABC transporter protein. predicted role: transport
thuE (AHX39586.1; 241 aa, + strand): ABC transporter permease protein
thuG (AHX39587.1; 232 aa, + strand): ABC transporter permease protein

References: PMID 24821187